Organism: Mesorhizobium sp. BNC1
Source: RegPrecise 3
Regulator type: Transcription factor
Regulation mode: repressor
Size: 3 genes in 1 operons
Method: comparative genomics reconstruction; positions are relative to the first gene's start codon

Regulated operons:
Operon nadA-nadB-nadC
  Sites: TTATGCTCAGCGCAAGCATAT at -60 (score 5.2); ATATGCTCAATCGGAGCATAA at -34 (score 6.1)
  nadA (Meso_2557): Quinolinate synthetase (EC 4.1.99.-)
  nadB (Meso_2556): L-aspartate oxidase (EC 1.4.3.16)
  nadC (Meso_2555): Quinolinate phosphoribosyltransferase [decarboxylating] (EC 2.4.2.19)

Regulon: NadQ regulon
Biological process: NAD biosynthesis
Regulator family: NadQ
Regulator locus tag: Meso_2558
Regulog: NadQ - Rhizobiales
